Ligand: Insulin-like growth factor binding protein 4 (IGFBP4)
Organism: Homo sapiens

Receptors in cell-cell communication lists:
- xxx: listed by Kirouac 2010